Copper Sulfate
Drosophila melanogaster, Comparative Toxicogenomics Database, MeSH D019327

Copper Sulfate results in decreased expression of mRNA:
- Ak6, Aldh, AnxB11, Arpc1, Cpr47Ec, crb, Ctr1B, Desat1, eEF1delta, elm, eRF3, Fkbp14, Galk, Ge-1, Hsc70-5, Idgf2, Manf, MRP, mRpL23, mRpS30, Muc68Ca, Nup62, obst-E, ome, Pgant35A, Prx3, Scp2, Sec22, sel, Srp68, Srp9, TpnC25D, Trxr1, usp, Vha100-4, Vha13, vkg, Ykt6 (PMID 16973896)

Copper Sulfate results in increased expression of mRNA:
- AttA, Cyp12a5, Fer1HCH, Fer2LCH, fzy, MtnA, MtnB, MtnC, p24-1, yellow-f (PMID 16973896)

Copper Sulfate results in increased activity of protein:
- Decay, CASP9, GSR (PMID 17640809)
- Cat, Sod1 (PMID 16023296)

Copper Sulfate results in increased expression of protein:
- grim, rpr (PMID 17640809)

Copper Sulfate results in decreased activity of protein:
- Ace (PMID 16023296)

Interactions in context:
- BIB protein results in decreased susceptibility to Copper Sulfate (PMID 25209718)
- MTF-1 gene mutant form inhibits the reaction [Copper Sulfate results in increased expression of FER1HCH mRNA] (PMID 16973896)
- MTF-1 gene mutant form inhibits the reaction [Copper Sulfate results in increased expression of FER2LCH mRNA] (PMID 16973896)
- MATS protein affects the susceptibility to Copper Sulfate (PMID 35027733)
- MTF-1 gene mutant form inhibits the reaction [Copper Sulfate results in increased expression of MTNA mRNA] (PMID 16973896)
- [MTNA co-treated with MTNB co-treated with MTNC co-treated with MTND] results in decreased susceptibility to Copper Sulfate (PMID 16508004)
- [MTNA co-treated with MTNB co-treated with MTND] results in decreased susceptibility to Copper Sulfate (PMID 16508004)
- MTNA results in decreased susceptibility to Copper Sulfate (PMID 16508004)
- Copper Sulfate promotes the reaction [MVL gene mutant form results in decreased abundance of Iron] (PMID 21346125)

Effects on cell and tissue processes:
- Copper Sulfate results in increased lipid catabolic process, in Embryo, Nonmammalian (PMID 18172893)
- Copper Sulfate results in increased reactive oxygen species biosynthetic process, in Embryo, Nonmammalian (PMID 18172893)
- Copper Sulfate results in increased superoxide dismutase activity, in Embryo, Nonmammalian (PMID 18172893)
